TCF7L2 (transcription factor 7 like 2)
Homo sapiens, CollecTRI2

Regulator class: DNA-binding transcription factor
Content: signed links from curated resources and from text mining of abstracts (ExTRI2); counts in brackets are statements of an increase or a decrease

Activated targets (123):
- EPHB2 (EPH receptor B2): ExTRI2 (2 up, 0 down); PMID 27504909
- MMP1 (matrix metallopeptidase 1): ExTRI2, TFactS; PMID 12384519, 19336574
- EPCAM (epithelial cell adhesion molecule): TFactS; PMID 18006828
- CDX2 (caudal type homeobox 2): ExTRI2, NTNU Curated, Pavlidis2021 (4 up, 0 down); PMID 17468517, 18655789
- MYOD1 (myogenic differentiation 1): TFactS; PMID 18948405
- INSR (insulin receptor): ExTRI2; PMID 23395167
- CLDN23 (claudin 23): ExTRI2; PMID 27583195
- HCP5 (HLA complex P5): ExTRI2; PMID 33371788
- CTNNB1 (catenin beta 1): ExTRI2, TRRUST, TFactS, NTNU Curated, DoRothEA_A (7 up, 1 down); PMID 24317174, 14706452, 19347947, 24214913, 35466691, 24190507, 29115863, 34753394 and 6 more
- ACTA2 (actin alpha 2, smooth muscle): ExTRI2; PMID 20803090
- WWC1 (WW and C2 domain containing 1): ExTRI2, TRRUST; PMID 24072042
- CCAT1 (colon cancer associated transcript 1): ExTRI2; PMID 31695775
- CCL2 (C-C motif chemokine ligand 2): TFactS; PMID 16003740
- GCG (glucagon): ExTRI2, GEREDB (10 up, 1 down); PMID 17245589, 22966074, 33479193, 23183186, 27721485, 28343277, 27758844, 23617586 and 3 more
- AMHR2 (anti-Mullerian hormone receptor type 2): TFactS; PMID 12724325
- AKT1 (AKT serine/threonine kinase 1): TFactS, NTNU Curated; PMID 15888491, 21720709
- ENC1 (ectodermal-neural cortex 1): TFactS; PMID 11691783
- NAIP (NLR family apoptosis inhibitory protein): TFactS; PMID 12907606
- SOX9 (SRY-box transcription factor 9): ExTRI2; PMID 17673669
- CYP26A1 (cytochrome P450 family 26 subfamily A member 1): TFactS; PMID 16885356
- PPARD (peroxisome proliferator activated receptor delta): ExTRI2; PMID 26599230, 12622871
- INS (insulin): ExTRI2 (13 up, 2 down); PMID 18481957, 25015099, 27108846, 28587604, 20802253, 19806338, 30846969, 17661009 and 15 more
- GIP (gastric inhibitory polypeptide): ExTRI2, NTNU Curated (2 up, 1 down); PMID 19582394, 22862926, 27721485, 20957343, 25469308
- MYH2 (myosin heavy chain 2): TFactS; PMID 18948405
- MMP7 (matrix metallopeptidase 7): ExTRI2, TFactS, DoRothEA_A (4 up, 0 down); PMID 12782598, 11943708, 12200448, 15457508, 10514384, 12958188, 19644051, 19407216
- CCND1 (cyclin D1): ExTRI2, NTNU Curated, Pavlidis2021, DoRothEA_A (26 up, 1 down); PMID 22005519, 22318732, 12235165, 17468517, 15026412, 15126340, 17108104, 17360646 and 12 more
- NTSR1 (neurotensin receptor 1): TFactS; PMID 16299383
- SRSF3 (serine and arginine rich splicing factor 3): TFactS; PMID 18952824
- EDN1 (endothelin 1): TFactS, NTNU Curated, Pavlidis2021 (7 up, 0 down); PMID 15558022, 16291872
- LCN2 (lipocalin 2): ExTRI2 (4 up, 0 down); PMID 30557604, 32204099
- TBXT (T-box transcription factor T): TFactS; PMID 15292219, 16139800, 14557550, 12032083, 18948405, 12234972, 15579438, 10953028 and 2 more
- STARD7 (StAR related lipid transfer domain containing 7): ExTRI2, TRRUST, Pavlidis2021 (7 up, 0 down); PMID 21622533, 19679347
- CAPN2 (calpain 2): TFactS; PMID 12907606
- HGF (hepatocyte growth factor): ExTRI2; PMID 28916740, 18245266
- PAX6 (paired box 6): ExTRI2; PMID 29751817
- FST (follistatin): TFactS; PMID 15579438, 18948405
- SOX2 (SRY-box transcription factor 2): ExTRI2; PMID 29751817
- BAMBI (BMP and activin membrane bound inhibitor): TFactS; PMID 14660579, 12782598
- HAS2 (hyaluronan synthase 2): ExTRI2 (2 up, 0 down); PMID 36358989
- GLI2 (GLI family zinc finger 2): ExTRI2, TFactS, DoRothEA_A (3 up, 0 down); PMID 19797115, 25359619
- PLD1 (phospholipase D1): Pavlidis2021 (2 up, 0 down); PMID 20442281
- CXCL8 (C-X-C motif chemokine ligand 8): TFactS, DoRothEA_A (2 up, 0 down); PMID 16132617, 12200448
- ATP6AP1L (ATPase H+ transporting accessory protein 1 like (pseudogene)): ExTRI2; PMID 34359652
- CDX1 (caudal type homeobox 1): TFactS, NTNU Curated (2 up, 0 down); PMID 11997022, 12446687, 10934025
- TAGLN (transgelin): ExTRI2, TFactS, GEREDB (3 up, 0 down); PMID 19344627
- TCF7 (transcription factor 7): TFactS, Pavlidis2021, DoRothEA_A (3 up, 0 down); PMID 15473860, 10489374
- LPL (lipoprotein lipase): ExTRI2 (2 up, 0 down); PMID 32739175
- ROBO1 (roundabout guidance receptor 1): ExTRI2; PMID 28219675
- NPNT (nephronectin): GOA; PMID 21335239
- NOTUM (notum, palmitoleoyl-protein carboxylesterase): TFactS, Pavlidis2021 (2 up, 0 down); PMID 15473860, 18429952
- LGR6 (leucine rich repeat containing G protein-coupled receptor 6): ExTRI2; PMID 34489551
- SLC7A11 (solute carrier family 7 member 11): NTNU Curated; PMID 23592778
- IGF1 (insulin like growth factor 1): ExTRI2; PMID 28916740
- LARGE2 (LARGE xylosyl- and glucuronyltransferase 2): ExTRI2; PMID 32586342
- SP5 (Sp5 transcription factor): TFactS, DoRothEA_A (2 up, 0 down); PMID 17090534, 16273202
- INHA (inhibin subunit alpha): TFactS; PMID 12732619, 12861022
- MYH11 (myosin heavy chain 11): ExTRI2; PMID 30567484
- BIRC5 (baculoviral IAP repeat containing 5): TRRUST, NTNU Curated, DoRothEA_A (3 up, 3 down); PMID 20331626, 12885482
- SMC3 (structural maintenance of chromosomes 3): TFactS, NTNU Curated (2 up, 0 down); PMID 12651860
- CFTR (CF transmembrane conductance regulator): ExTRI2; PMID 17848139
- ZEB1 (zinc finger E-box binding homeobox 1): NTNU Curated, Pavlidis2021 (4 up, 0 down); PMID 22080605
- TNFRSF11B (TNF receptor superfamily member 11b): TFactS, DoRothEA_A (2 up, 0 down); PMID 18676739
- CLDN1 (claudin 1): NTNU Curated; PMID 22719836
- NOS2 (nitric oxide synthase 2): ExTRI2, TFactS, NTNU Curated (5 up, 0 down); PMID 16849547, 11935128
- PTTG1 (PTTG1 regulator of sister chromatid separation, securin): TFactS; PMID 16705313, 15514942
- LEF1 (lymphoid enhancer binding factor 1): ExTRI2, TFactS, NTNU Curated, DoRothEA_A (4 up, 0 down); PMID 11326276, 15473860, 17335794, 20802155, 25414334
- TERT (telomerase reverse transcriptase): NTNU Curated; PMID 22854964
- NOTCH2 (notch receptor 2): ExTRI2; PMID 24605829
- DKK1 (dickkopf Wnt signaling pathway inhibitor 1): TFactS, DoRothEA_A (2 up, 0 down); PMID 15592430, 15592505
- SMAD1 (SMAD family member 1): ExTRI2, GEREDB, NTNU Curated (3 up, 0 down); PMID 20803090
- MAP3K6 (mitogen-activated protein kinase kinase kinase 6): TFactS; PMID 12907606
- HIF1A (hypoxia inducible factor 1 subunit alpha): ExTRI2 (2 up, 1 down); PMID 35466691, 29476053, 28822229
- CUL7 (cullin 7): ExTRI2; PMID 31461670
- VEGFA (vascular endothelial growth factor A): ExTRI2, NTNU Curated (4 up, 0 down); PMID 18952601, 35466691, 23434931, 15940626, 11507052, 28916740
- SNAI1 (snail family transcriptional repressor 1): ExTRI2; PMID 24605829
- LEP (leptin): NTNU Curated; PMID 12861022
- SQSTM1 (sequestosome 1): Pavlidis2021; PMID 23736261
- ACVRL1 (activin A receptor like type 1): ExTRI2, TRRUST, NTNU Curated (5 up, 0 down); PMID 20803090
- FGF18 (fibroblast growth factor 18): ExTRI2, TFactS, NTNU Curated, Pavlidis2021, DoRothEA_A (2 up, 1 down); PMID 14559787, 17158875, 27018594
- JUN (Jun proto-oncogene, AP-1 transcription factor subunit): NTNU Curated, Pavlidis2021 (2 up, 0 down); PMID 16007074, 19671687
- GLCE (glucuronic acid epimerase): HTRI, TRRUST, TFactS, DoRothEA_A (2 up, 0 down); PMID 15853773, 22805760
- KRT1 (keratin 1): TFactS; PMID 12200448
- MYC (MYC proto-oncogene, bHLH transcription factor): ExTRI2, HTRI, TFactS, GEREDB, NTNU Curated, Pavlidis2021, DoRothEA_A (21 up, 4 down); PMID 19784072, 15576399, 15579438, 12095419, 9727977, 12907606, 18852287, 19895682 and 30 more
- PTGS2 (prostaglandin-endoperoxide synthase 2): ExTRI2, TRRUST, NTNU Curated (5 up, 0 down); PMID 11396184, 12566320, 34249419, 18245266
- ABCD2 (ATP binding cassette subfamily D member 2): NTNU Curated; PMID 23437103
- BCL2L2 (BCL2 like 2): TFactS, Pavlidis2021 (2 up, 0 down); PMID 19124064
- SLIT2 (slit guidance ligand 2): ExTRI2; PMID 37994470
- SGK1 (serum/glucocorticoid regulated kinase 1): TFactS; PMID 12907606
- MIR100HG (mir-100-let-7a-2-mir-125b-1 cluster host gene): ExTRI2; PMID 35279145
- SHROOM3 (shroom family member 3): ExTRI2 (3 up, 0 down); PMID 25437874
- EPHA2 (EPH receptor A2): ExTRI2 (3 up, 0 down); PMID 33712565
- VCAN (versican): TFactS; PMID 15579438, 12095419, 15668231
- AKT2 (AKT serine/threonine kinase 2): ExTRI2, NTNU Curated, Pavlidis2021 (2 up, 0 down); PMID 21636708, 21901280
- YAP1 (Yes1 associated transcriptional regulator): NTNU Curated; PMID 22337891
- PTHLH (parathyroid hormone like hormone): ExTRI2; PMID 25359619
- STXBP1 (syntaxin binding protein 1): ExTRI2; PMID 19168596
- CD44 (CD44 molecule (IN blood group)): TFactS, DoRothEA_A (2 up, 0 down); PMID 12782598, 10027409, 18483247
- APCDD1 (APC down-regulated 1): ExTRI2, TFactS, NTNU Curated (2 up, 0 down); PMID 12384519
- GLP1R (glucagon like peptide 1 receptor): ExTRI2 (4 up, 1 down); PMID 30006590, 28830217, 21384500, 18926717, 35874808, 29678908, 21707949
- BMP2 (bone morphogenetic protein 2): NTNU Curated (2 up, 0 down); PMID 23032104
- CFL1 (cofilin 1): ExTRI2 (4 up, 0 down); PMID 29190896, 33578795
- ROBO2 (roundabout guidance receptor 2): ExTRI2; PMID 28219675
- SALL4 (spalt like transcription factor 4): GEREDB, NTNU Curated (2 up, 0 down); PMID 16899215
- BACE1 (beta-secretase 1): Pavlidis2021; PMID 25384422
- SERPINA12 (serpin family A member 12): ExTRI2; PMID 36630996
- AXIN2 (axin 2): ExTRI2, TFactS, NTNU Curated, Pavlidis2021, DoRothEA_A (5 up, 0 down); PMID 11809809, 11940574, 11809808, 12711682, 15473860, 24447505, 37681484
- THRA (thyroid hormone receptor alpha): ExTRI2; PMID 36217307
- ZBP1 (Z-DNA binding protein 1): NTNU Curated; PMID 18490442
- ABCB1 (ATP binding cassette subfamily B member 1): ExTRI2, TRRUST, TFactS, NTNU Curated, Pavlidis2021, DoRothEA_A (3 up, 0 down); PMID 10987283, 12154096, 15592430, 20459685, 12615699
- BCL2 (BCL2 apoptosis regulator): TFactS, NTNU Curated; PMID 17404573, 23671559
- MMP26 (matrix metallopeptidase 26): ExTRI2, TFactS, NTNU Curated; PMID 15006646, 11931652
- TGFB3 (transforming growth factor beta 3): ExTRI2; PMID 18799618
- STAT3 (signal transducer and activator of transcription 3): TRRUST, TFactS, NTNU Curated, Pavlidis2021, DoRothEA_A (4 up, 0 down); PMID 18602747
- COPS5 (COP9 signalosome subunit 5): NTNU Curated, Pavlidis2021 (2 up, 0 down); PMID 18593980, 21935931
- BIRC7 (baculoviral IAP repeat containing 7): TFactS; PMID 17660948
- CDKN2A (cyclin dependent kinase inhibitor 2A): ExTRI2, NTNU Curated (2 up, 0 down); PMID 17468517
- FGF19 (fibroblast growth factor 19): ExTRI2 (2 up, 0 down); PMID 35133032
- PMEPA1 (prostate transmembrane protein, androgen induced 1): ExTRI2, GEREDB, NTNU Curated (6 up, 0 down); PMID 20889500, 26590303
- AXIN1 (axin 1): ExTRI2, NTNU Curated (2 up, 0 down); PMID 22761862
- CCN2 (cellular communication network factor 2): TFactS, Pavlidis2021; PMID 12200448, 20571031
- UBE2B (ubiquitin conjugating enzyme E2 B): TFactS; PMID 17050667
- SNHG11 (small nucleolar RNA host gene 11): ExTRI2; PMID 33068778
- GAST (gastrin): NTNU Curated; PMID 10953028

Repressed targets (45):
- RETN (resistin): ExTRI2 (1 up, 1 down); PMID 25048152
- PLAUR (plasminogen activator, urokinase receptor): ExTRI2, HTRI, Pavlidis2021 (2 up, 1 down); PMID 19784072, 35864968, 20473943
- IHH (Indian hedgehog signaling molecule): NTNU Curated; PMID 14770182
- TP53INP1 (tumor protein p53 inducible nuclear protein 1): ExTRI2; PMID 21965303
- EGLN2 (egl-9 family hypoxia inducible factor 2): ExTRI2; PMID 29476053
- PPARGC1A (PPARG coactivator 1 alpha): ExTRI2; PMID 28795454
- PLAU (plasminogen activator, urokinase): ExTRI2; PMID 20473943
- NKX2-2 (NK2 homeobox 2): ExTRI2; PMID 26771085, 21775418
- SLC2A2 (solute carrier family 2 member 2): ExTRI2; PMID 29678908
- PCK1 (phosphoenolpyruvate carboxykinase 1): ExTRI2 (1 up, 1 down); PMID 21901280, 25576056
- PAUPAR (PAX6 upstream antisense RNA): ExTRI2; PMID 35709096
- ECM1 (extracellular matrix protein 1): ExTRI2; PMID 31312258
- RUNX2 (RUNX family transcription factor 2): ExTRI2, NTNU Curated; PMID 17684115, 32203164
- GSK3B (glycogen synthase kinase 3 beta): ExTRI2; PMID 21357677
- CDKN2C (cyclin dependent kinase inhibitor 2C): ExTRI2; PMID 32203164
- STX1A (syntaxin 1A): ExTRI2; PMID 19168596
- MXD1 (MAX dimerization protein 1): TFactS; PMID 12907606
- ISL1 (ISL LIM homeobox 1): ExTRI2; PMID 29678908, 25015099
- G6PC1 (glucose-6-phosphatase catalytic subunit 1): ExTRI2, NTNU Curated (0 up, 3 down); PMID 21901280, 24463962
- ABCC3 (ATP binding cassette subfamily C member 3): ExTRI2; PMID 27709738
- PIK3R1 (phosphoinositide-3-kinase regulatory subunit 1): ExTRI2; PMID 31312258
- VIM (vimentin): TFactS, NTNU Curated, Pavlidis2021, DoRothEA_A (1 up, 2 down); PMID 12750294, 22552774, 26947016
- BOK (BCL2 family apoptosis regulator BOK): TFactS; PMID 12907606
- CASP7 (caspase 7): TFactS; PMID 12907606
- TP53 (tumor protein p53): ExTRI2; PMID 21965303
- HECA (HECA ribonucleoprotein granule regulator): TRRUST; PMID 22100912
- IGFBP6 (insulin like growth factor binding protein 6): TFactS; PMID 14737101
- CRTC2 (CREB regulated transcription coactivator 2): NTNU Curated; PMID 23028378
- CCNE1 (cyclin E1): ExTRI2 (2 up, 1 down); PMID 33438217
- CCND2 (cyclin D2): ExTRI2 (1 up, 1 down); PMID 30778164
- FBP1 (fructose-bisphosphatase 1): ExTRI2; PMID 21901280
- SLC30A8 (solute carrier family 30 member 8): ExTRI2; PMID 19168596
- MYBL2 (MYB proto-oncogene like 2): TFactS; PMID 16959035
- SCN5A (sodium voltage-gated channel alpha subunit 5): ExTRI2, Pavlidis2021 (0 up, 6 down); PMID 27068063, 31419437
- SERPINE1 (serpin family E member 1): ExTRI2; PMID 20473943
- CASP3 (caspase 3): TFactS; PMID 12907606
- CD24 (CD24 molecule): NTNU Curated; PMID 16532032
- HNF4A (hepatocyte nuclear factor 4 alpha): ExTRI2 (1 up, 1 down); PMID 24463962, 25414334, 9065401, 10919662
- SPP1 (secreted phosphoprotein 1): ExTRI2, Pavlidis2021 (2 up, 1 down); PMID 21772333, 12650610
- CYCS (cytochrome c, somatic): TFactS; PMID 12907606
- CDKN2D (cyclin dependent kinase inhibitor 2D): ExTRI2; PMID 32203164
- BMP4 (bone morphogenetic protein 4): ExTRI2 (2 up, 3 down); PMID 30778164, 29246974, 33452226
- DAPK2 (death associated protein kinase 2): TFactS; PMID 18957423
- EGR1 (early growth response 1): NTNU Curated; PMID 18798221
- CLDN7 (claudin 7): NTNU Curated; PMID 18519685

Targets with no sign in the literature, given a positive sign by the database's default rules (63):
- ACSL5 (acyl-CoA synthetase long chain family member 5): ExTRI2; PMID 27539148
- HPGD (15-hydroxyprostaglandin dehydrogenase): NTNU Curated; PMID 22082586
- BMP7 (bone morphogenetic protein 7): ExTRI2; PMID 19359597
- MIR203B (microRNA 203b): ExTRI2; PMID 35856025
- UGT1A5 (UDP glucuronosyltransferase family 1 member A5): ExTRI2; PMID 31934208
- FRMD5 (FERM domain containing 5): ExTRI2; PMID 28117551
- ALDH8A1 (aldehyde dehydrogenase 8 family member A1): ExTRI2; PMID 31934208
- SMAD3 (SMAD family member 3): ExTRI2; PMID 32517078
- TDRD1 (tudor domain containing 1): ExTRI2; PMID 35790000
- GATA3 (GATA binding protein 3): TRRUST; PMID 22951069
- WNT5B (Wnt family member 5B): ExTRI2; PMID 19359597
- SF1 (splicing factor 1): ExTRI2; PMID 17383426
- PDK4 (pyruvate dehydrogenase kinase 4): ExTRI2; PMID 21901280
- ATP2A3 (ATPase sarcoplasmic/endoplasmic reticulum Ca2+ transporting 3): ExTRI2; PMID 15972967
- IRS1 (insulin receptor substrate 1): ExTRI2; PMID 21901280
- NCAPG (non-SMC condensin I complex subunit G): Pavlidis2021; PMID 23295773
- KIF15 (kinesin family member 15): Pavlidis2021; PMID 23295773
- CYP1B1 (cytochrome P450 family 1 subfamily B member 1): ExTRI2; PMID 36518674
- SMC2 (structural maintenance of chromosomes 2): NTNU Curated; PMID 23095742
- NLRP3 (NLR family pyrin domain containing 3): ExTRI2; PMID 33607128
- FTO (FTO alpha-ketoglutarate dependent dioxygenase): ExTRI2; PMID 21965303
- HOXA3 (homeobox A3): ExTRI2; PMID 30551418
- UBE2Z (ubiquitin conjugating enzyme E2 Z): ExTRI2; PMID 32127821, 25469308
- SREBF1 (sterol regulatory element binding transcription factor 1): ExTRI2; PMID 36759348
- VSNL1 (visinin like 1): ExTRI2; PMID 37096864
- TGIF1 (TGFB induced factor homeobox 1): IntAct; PMID 25873176
- GREM1 (gremlin 1, DAN family BMP antagonist): ExTRI2; PMID 25131200
- CITED2 (Cbp/p300 interacting transactivator with ED-rich tail 2): ExTRI2; PMID 25414334
- SKP2 (S-phase kinase associated protein 2): ExTRI2, NTNU Curated; PMID 19174556, 36854722
- HMGA1 (high mobility group AT-hook 1): Pavlidis2021; PMID 22961697
- CPT1A (carnitine palmitoyltransferase 1A): ExTRI2; PMID 21901280
- MLXIPL (MLX interacting protein like): ExTRI2; PMID 36759348
- TLR4 (toll like receptor 4): ExTRI2; PMID 33607128
- MOSPD1 (motile sperm domain containing 1): ExTRI2; PMID 35814826
- SNAI2 (snail family transcriptional repressor 2): TRRUST, NTNU Curated, DoRothEA_A; PMID 20128911, 19443654
- CDHR5 (cadherin related family member 5): ExTRI2; PMID 27310872
- SIX1 (SIX homeobox 1): ExTRI2; PMID 30528456
- CACNA2D1 (calcium voltage-gated channel auxiliary subunit alpha2delta 1): ExTRI2; PMID 31805307
- DRICH1 (aspartate rich 1): ExTRI2; PMID 31934208
- SNF8 (SNF8 subunit of ESCRT-II): ExTRI2; PMID 25469308
- TOP2A (DNA topoisomerase II alpha): ExTRI2; PMID 32977947
- OLIG2 (oligodendrocyte transcription factor 2): ExTRI2; PMID 21775418
- MYB (MYB proto-oncogene, transcription factor): ExTRI2; PMID 31391555
- FGF21 (fibroblast growth factor 21): ExTRI2; PMID 34229476
- B4GALT1 (beta-1,4-galactosyltransferase 1): ExTRI2; PMID 26315939
- ADIPOR1 (adiponectin receptor 1): ExTRI2; PMID 21901280
- CCN1 (cellular communication network factor 1): NTNU Curated; PMID 22540002
- ADAMTS9 (ADAM metallopeptidase with thrombospondin type 1 motif 9): ExTRI2; PMID 21965303, 31948755
- EPHB3 (EPH receptor B3): ExTRI2; PMID 25277775
- SOX5 (SRY-box transcription factor 5): Pavlidis2021; PMID 23295773
- PLD2 (phospholipase D2): ExTRI2; PMID 20711340
- KIF12 (kinesin family member 12): Pavlidis2021; PMID 23295773
- UGGT1 (UDP-glucose glycoprotein glucosyltransferase 1): ExTRI2; PMID 21965303
- EGFR (epidermal growth factor receptor): ExTRI2; PMID 30551418
- SLC2A1 (solute carrier family 2 member 1): ExTRI2; PMID 31392276, 29301589
- E2F1 (E2F transcription factor 1): Pavlidis2021; PMID 23295773
- ATF5 (activating transcription factor 5): ExTRI2; PMID 32517078
- DKK4 (dickkopf Wnt signaling pathway inhibitor 4): ExTRI2; PMID 28450117
- TLX3 (T cell leukemia homeobox 3): ExTRI2; PMID 21374761
- PRMT1 (protein arginine methyltransferase 1): ExTRI2; PMID 32517078
- IRS2 (insulin receptor substrate 2): ExTRI2; PMID 21901280
- FOXO1 (forkhead box O1): ExTRI2; PMID 24463962, 25414334
- CXCL12 (C-X-C motif chemokine ligand 12): Pavlidis2021; PMID 23295773
